NBPF15 (Homo sapiens): relations recorded in Comparative Toxicogenomics Database

NBPF15 is affected by Resveratrol [PMID 23557933]; cadmium dichloride [PMID 26472689]; doxorubicin [PMID 29803840]; ethylparaben [PMID 37690743]; pesticide [PMID 27406225]; tris(2-butoxyethyl) phosphate [PMID 29024780].